Caption: A proposed biosynthetic pathway of anthocyanin in the rind of sugarcane. Compounds are shown in ovals. The genes that catalyze each chemical reaction is shown above or to the right of the arrows. The compounds shown in yellow are those found in wide varieties of plant species. They represent the common upstream pathway. The compounds shown in peak are those specific for different plant species. The cyanidin and glycosylated cyanidin were found to be most abundant in the rind of sugarcane samples studied. All the compounds shown in peak were detected in this study. The cyanidin and its derivatives are the most abundant in sugarcane (indicated with *)
Paper: Discovery of genes involved in anthocyanin biosynthesis from the rind and pith of three sugarcane varieties using integrated metabolic profiling and RNA-seq analysis. Yang Ni, et al. BMC Plant Biol. 2021;21:214. PMC8117289, F8
Pathway figure: Genes involved in anthocyanin biosynthesis from the rind and pith of three sugarcane varieties using integrated metabolic profiling and RNA-seq analysis
